MNXR168426: cysteine desulfurase

Reaction: (sulfur carrier)-SH + L-alanine = (sulfur carrier)-H + L-cysteine
Not balanced or not checked.
Compounds:
- (sulfur carrier)-SH (MNXM1090952; rheaG:14737)
- L-alanine (MNXM1105732; chebi:57972), C3H7NO2, charge 0, SMILES C[C@H]([NH3+])C(=O)[O-]
- (sulfur carrier)-H (MNXM1090953; rheaG:14739)
- L-cysteine (MNXM738068; chebi:35235), C3H7NO2S, charge 0, SMILES [NH3+][C@@H](CS)C(=O)[O-]
EC numbers: 2.8.1.7 (cysteine desulfurase)

The same reaction in each source database:
- Rhea 43892: (sulfur carrier)-H + L-cysteine = (sulfur carrier)-SH + L-alanine
